One subsystem of iRhto1108C (BioModels MODEL2408140001), a genome-scale metabolic model of an unnamed organism: 4 reactions and 7 genes.
The model assigns no subsystems; reactions are grouped by the KEGG pathway of their KEGG reaction, so a group may be only a fragment of its pathway.

reaction | equation | compartment | EC | gene rule | PMID
benzoate,NADPH:oxygen oxidoreductase | benzoate + H+ + NADPH + oxygen → 4-hydroxybenzoate + H2O + NADP(+) | cytoplasm | - | PSO2 | -
4-nitrophenylphosphatase | 4-nitrophenyl phosphate + H2O → 4-nitrophenol + phosphate | cytoplasm | 3.1.3.41 | rt3422 or PHO13 | -
phenol 2-monooxygenase (NADPH) | H+ + NADPH + oxygen + Phenol → Catechol + H2O + NADP(+) | cytoplasm | 1.14.13.7 | rt4453 or rt4454 or rt4555 | -
vanillyl alcohol oxidase | oxygen + vanillyl alcohol → hydrogen peroxide + vanillin | peroxisome | 1.1.3.38 | rt7726 | -

Subsystem: Aminobenzoate degradation